MNXR94790: 2 ketogluconate transporter

Reaction: PMF (MNXM01) [side 1] + 2-dehydro-D-gluconate (MNXM582) [side 1] = PMF (MNXM01) [side 2] + 2-dehydro-D-gluconate (MNXM582) [side 2]
Mass and charge balanced. Transport between compartments.

The same reaction in each source database:
- BiGG 2DHGLCNkt_tpp (2 ketogluconate transporter): H+ [cytosol] + 2-Dehydro-D-gluconate [cytosol] = H+ [periplasm] + 2-Dehydro-D-gluconate [periplasm]
- ModelSEED rxn12783 (2-ketogluconate transporter; 2DHGLCNkt-tpp): H+ [outside] + 2-Dehydro-D-gluconate [outside] = H+ [inside] + 2-Dehydro-D-gluconate [inside]
